# Thrombin-like enzyme BjussuSP-1 (UniProt Q2PQJ3, HMDBP13496); also called SVTLE BjussuSP-1, Fibrinogen-clotting enzyme, Jararacussin-I, Snake venom serine protease 1, Thrombin-like enzyme BjussuSP-I, SVSP, SVTLE BjussuSP-I

Organism: Bothrops jararacussu
EC: 3.4.21.-
Specific function: Thrombin-like enzyme that shows clotting activity upon human plasma. Shows specific fibrinogenolytic activity for Aalpha chain (FGA). Hydrolyzes fibrin, BAPNA and TAME, as well as chromogenic artificial substrates of the blood coagulation cascasde: S-27654 for factor X (F10), S-2302 for kallikrein (KLK), factor XIa (F11), and XIIa (F12), and S-2266 for kallikrein and factor XIa (F11). Subcutaneous injection into mice induces a mild edema. Intravenous and intramuscular injection reduce plasma fibrinogen concentration and increase the levels of fibrin(ogen) degradation products. Intramuscular injection also promotes an increase in the expression of proMMP-9, but is unable to activate it.
Domains: Trypsin (PF00089)

## Associated metabolites
Fibrin; Tame

## Gene Ontology
Cellular component: extracellular region
Molecular function: toxin activity; serine-type endopeptidase activity

## References
PMID 17996740, PMID 17466550, PMID 17292935, PMID 23139169